Pathway: IMP biosynthesis via de novo pathway
Organism: Legionella pneumophila (strain Lens)

Class: Purine metabolism

Sub-pathway: 5-amino-1-(5-phospho-D-ribosyl)imidazole-4-carboxamide from 5-amino-1-(5-phospho-D-ribosyl)imidazole-4-carboxylate
Step 1 of 2: Phosphoribosylaminoimidazole-succinocarboxamide synthase, gene purC (lpl1640), UniProt Q5WW20, EC 6.3.2.6
  5-amino-1-(5-phospho-D-ribosyl)imidazole-4-carboxylate + L-aspartate + ATP = (2S)-2-[5-amino-1-(5-phospho-beta-D-ribosyl)imidazole-4-carboxamido]succinate + ADP + phosphate + 2 H(+) [RHEA:22628]
  Evidence for the pathway: by sequence model
